Calvin cycle in Crocosphaera subtropica (strain ATCC 51142 / BH68) (Cyanothece sp. (strain ATCC 51142))

Class: Carbohydrate biosynthesis

Member: D-fructose 1,6-bisphosphatase class 2/sedoheptulose 1,7-bisphosphatase, gene cce_3974, UniProt B1WQ07, EC 3.1.3.11, 3.1.3.37
  beta-D-fructose 1,6-bisphosphate + H2O = beta-D-fructose 6-phosphate + phosphate [RHEA:11064]
  D-sedoheptulose 1,7-bisphosphate + H2O = D-sedoheptulose 7-phosphate + phosphate [RHEA:17461]
  Cofactors: Mn(2+)
  Function: Catalyzes the hydrolysis of fructose 1,6-bisphosphate (Fru 1,6-P2) and sedoheptulose 1,7-bisphosphate (Sed 1,7-P2) to fructose 6-phosphate and sedoheptulose 7-phosphate, respectively.
Member: Fructose-1,6-bisphosphatase class 1, gene fbp (cce_4758), UniProt B1WX40, EC 3.1.3.11
  beta-D-fructose 1,6-bisphosphate + H2O = beta-D-fructose 6-phosphate + phosphate [RHEA:11064]
  Cofactors: Mg(2+)
  Location: Cytoplasm
  Evidence for the pathway: by sequence model
